PIGS: pathway-derived functional interactions
Reactome functional interaction network. Organism: Homo sapiens.

PIGS acts on [catalysis] PLAUR.
PIGS is functionally linked, without direction, to [same complex] GPAA1, PIGK, PIGT, PIGU.